Organism: Pseudomonas aeruginosa PAO1
Source: PAMDB

Proteins
2-aminoethylphosphonate:pyruvate aminotransferase (phnW, PA1310); 2-phosphonoacetaldehyde hydrolase (phnX, PA1311)

Metabolites
Hydrogen ion; Water; NADH; NAD+; phosphate; coenzyme A; acetyl-CoA; Acetaldehyde; pyruvate; L-Alanine; phosphonoacetaldehyde; (2-aminoethyl)phosphonate

Pathway: 2-aminoethylphosphonate degradation I (PHOSPHONOTASE-PWY)